Causal activity model. Organism: Homo sapiens.

1. activity of TMIGD1 [direct assay, mutant phenotype: PMID 33129760]
   regulates step 2 (cyclin-dependent protein kinase activity) [direct assay, mutant phenotype: PMID 33129760]

2. cyclin-dependent protein kinase activity
   input: CDKN1A [PMID 33129760]; CDKN1B [PMID 33129760]; CDK1 [PMID 33129760]
   occurs in: intestinal epithelial cell [PMID 33129760]

3. activity of TMIGD1 [mutant phenotype: PMID 33129760]
   is causally upstream of or within step 4 (regulation of protein kinase activity) [mutant phenotype: PMID 33129760]

4. regulation of protein kinase activity
   input: MAPK14 [PMID 33129760]

5. activity of TMIGD1 [direct assay: PMID 33129760]
   is causally upstream of or within step 6 (negative regulation of epithelial cell proliferation) [direct assay: PMID 33129760]

6. negative regulation of epithelial cell proliferation
   occurs in: intestinal epithelial cell [PMID 33129760]

7. activity of TMIGD1 [direct assay: PMID 33129760]
   is causally upstream of or within intestinal epithelial cell migration [direct assay: PMID 33129760]
Other statements:
- CDH1 (located in intestinal epithelial cell) [direct assay: PMID 33129760]
- MAPK14
- TJP1 (located in tight junction) [direct assay: PMID 33129760]
- TMIGD1
- TMIGD1 (located in adherens junction (part of intestinal epithelial cell)) [direct assay: PMID 33129760]
- adherens junction (part of intestinal epithelial cell) [direct assay: PMID 33129760]
- molecular_function
- regulation of protein kinase activity

Gene products: CDH1, CDK1, CDKN1A, CDKN1B, MAPK14, TJP1, TMIGD1

Model: enabled by TMIGD1 Hsap PMID:33129760